Peptidoglycan biosynthesis in Thermotoga petrophila (strain ATCC BAA-488 / DSM 13995 / JCM 10881 / RKU-1)

Class: Cell wall biogenesis

Member: D-alanine--D-alanine ligase, gene ddl (Tpet_0665), UniProt A5IKG2, EC 6.3.2.4
  2 D-alanine + ATP = D-alanyl-D-alanine + ADP + phosphate + H(+) [RHEA:11224]
  Cofactors: Mg(2+), Mn(2+)
  Location: Cytoplasm
  Evidence for the pathway: by sequence model
Member: Phospho-N-acetylmuramoyl-pentapeptide-transferase, gene mraY (Tpet_0689), UniProt A5IKI6, EC 2.7.8.13
  UDP-N-acetyl-alpha-D-muramoyl-L-alanyl-gamma-D-glutamyl-meso-2,6-diaminopimeloyl-D-alanyl-D-alanine + di-trans,octa-cis-undecaprenyl phosphate = di-trans,octa-cis-undecaprenyl diphospho-N-acetyl-alpha-D-muramoyl-L-alanyl-D-glutamyl-meso-2,6-diaminopimeloyl-D-alanyl-D-alanine + UMP [RHEA:28386]
  Cofactors: Mg(2+)
  Location: Cell inner membrane; Multi-pass membrane protein
  Function: Catalyzes the initial step of the lipid cycle reactions in the biosynthesis of the cell wall peptidoglycan: transfers peptidoglycan precursor phospho-MurNAc-pentapeptide from UDP-MurNAc-pentapeptide onto the lipid carrier undecaprenyl phosphate, yielding undecaprenyl-pyrophosphoryl-MurNAc-pentapeptide, known as lipid I.
  Evidence for the pathway: by sequence model
Member: UDP-N-acetylglucosamine 1-carboxyvinyltransferase, gene murA (Tpet_0816), UniProt A5IKW2, EC 2.5.1.7
  phosphoenolpyruvate + UDP-N-acetyl-alpha-D-glucosamine = UDP-N-acetyl-3-O-(1-carboxyvinyl)-alpha-D-glucosamine + phosphate [RHEA:18681]
  Location: Cytoplasm
  Function: Cell wall formation. Adds enolpyruvyl to UDP-N-acetylglucosamine.
  Evidence for the pathway: by sequence model
Member: UDP-N-acetylenolpyruvoylglucosamine reductase, gene murB (Tpet_1010), UniProt A5ILF5, EC 1.3.1.98
  UDP-N-acetyl-alpha-D-muramate + NADP(+) = UDP-N-acetyl-3-O-(1-carboxyvinyl)-alpha-D-glucosamine + NADPH + H(+) [RHEA:12248]
  Cofactors: FAD
  Location: Cytoplasm
  Evidence for the pathway: by sequence model
Member: UDP-N-acetylmuramate--L-alanine ligase, gene murC (Tpet_0693), UniProt A5IKJ0, EC 6.3.2.8
  UDP-N-acetyl-alpha-D-muramate + L-alanine + ATP = UDP-N-acetyl-alpha-D-muramoyl-L-alanine + ADP + phosphate + H(+) [RHEA:23372]
  Location: Cytoplasm
  Function: Cell wall formation.
  Evidence for the pathway: by sequence model
Member: UDP-N-acetylmuramoylalanine--D-glutamate ligase, gene murD (Tpet_0690), UniProt A5IKI7, EC 6.3.2.9
  UDP-N-acetyl-alpha-D-muramoyl-L-alanine + D-glutamate + ATP = UDP-N-acetyl-alpha-D-muramoyl-L-alanyl-D-glutamate + ADP + phosphate + H(+) [RHEA:16429]
  Location: Cytoplasm
  Evidence for the pathway: by sequence model
Member: UDP-N-acetylglucosamine--N-acetylmuramyl-(pentapeptide) pyrophosphoryl-undecaprenol N-acetylglucosamine transferase, gene murG (Tpet_0692), UniProt A5IKI9, EC 2.4.1.227
  di-trans,octa-cis-undecaprenyl diphospho-N-acetyl-alpha-D-muramoyl-L-alanyl-D-glutamyl-meso-2,6-diaminopimeloyl-D-alanyl-D-alanine + UDP-N-acetyl-alpha-D-glucosamine = di-trans,octa-cis-undecaprenyl diphospho-[N-acetyl-alpha-D-glucosaminyl-(1->4)]-N-acetyl-alpha-D-muramoyl-L-alanyl-D-glutamyl-meso-2,6-diaminopimeloyl-D-alanyl-D-alanine + UDP + H(+) [RHEA:31227]
  Location: Cell inner membrane; Peripheral membrane protein; Cytoplasmic side
  Function: Cell wall formation. Catalyzes the transfer of a GlcNAc subunit on undecaprenyl-pyrophosphoryl-MurNAc-pentapeptide (lipid intermediate I) to form undecaprenyl-pyrophosphoryl-MurNAc-(pentapeptide)GlcNAc (lipid intermediate II).
  Evidence for the pathway: by sequence model
